Organism: Homo sapiens

Components:
the complex Transmembrane tumor necrosis factor complex (CPX-8931), 1 copy
TRAF5 (TNF receptor-associated factor 5, UniProt O00463)
TNFRSF1A processed chain (Tumor necrosis factor receptor superfamily member 1A, UniProt P19438-PRO_0000034543), 3 copies
TRAF2 (TNF receptor-associated factor 2, UniProt Q12933)
BIRC2 (Baculoviral IAP repeat-containing protein 2, UniProt Q13490), 1 copy
RIPK1 (Receptor-interacting serine/threonine-protein kinase 1, UniProt Q13546), 3 copies
TRADD (Tumor necrosis factor receptor type 1-associated DEATH domain protein, UniProt Q15628), 6 copies

All protein subunits: BIRC2, RIPK1, TNF, TNFRSF1A, TRADD, TRAF2, TRAF5
Disease: TNR1A associated periodic syndrome (TRAPS) is a periodic fever syndrome, characterized by recurrent fever, arthralgia, myalgia and tender skin lesions lasting for 1 to 3 weeks, associated with skin, joint, ocular and serosal inflammation and complicated by secondary amyloidosis [MONDO:0007727].; High levels of TNF is associated with rheumatoid arthritis (RA) [EFO:0000685]: A chronic, systemic autoimmune disorder characterized by inflammation in the synovial membranes and articular surfaces. High levels of TNF in RA patients is thought to counteract T regulatory suppressive activity.
EC: 2.3.2.27
PDB structures: 1F3V
hu.MAP: huMAP3_08828.1, huMAP3_08046.1, huMAP3_05879.1
Evidence: biological system reconstruction evidence based on inference from background scientific knowledge used in manual assertion (ECO:0005547)
References: PMID 36380021, PMID 30755793, PMID 33495445, PMID 33324405, PMID 32671059, PMID 33495441, PMID 32518229

Complex: mTNF-TNR1A receptor-ligand core complex, BIRC2 variant
Complex Portal accession: CPX-8932
Also called: Cachectin ligand-receptor complex; TNF-alpha ligand-receptor-1 complex; Tumour necrosis factor ligand superfamily member 1 (TNF-a) receptor complex; TNFA-TNFR1 complex; TNFA-CD120a complex

A membrane-bound tumour necrosis factor-receptor signalling complex (Complex I) formed on the binding of the membrane-bound form of the pro-inflammatory cytokine, tumour necrosis factor (mTNF, CPX-8931). This activates the mitogen-activated protein kinase and nuclear factor-kappa-B (NF-kappa-B) signalling pathways, leading to proinflammatory gene expression and promoting cell survival. The Ripoptosome (CPX-1907, Complex II) originates from the dissociation of Complex I components from the receptor and promotes cell apoptosis. TNF, a key regulator of T regulatory cells, is mainly secreted by macrophages, T helper 1 and natural killer cells, while its receptor component TNFRSF1A is ubiquitously expressed on almost all human tissues. Intracellular signaling is triggered by ligand-bound receptors assembling into higher-order clusters. Soluble TNFA triggers more robust clustering of TNFR1 than membrane-bound ligand. TNFR1-mediated signaling is therefore generally caused by the activation due to sTNFA over mTNFA. TNFA-TNFRSF1A signalling complex formation is indirectly influenced by TNFA-TNFRSF1B activation and the cross-talk between the receptor complexes is central to cell-survival, proliferation or death.

Properties: TNFRSF1A and TNFRSF1B are expressed as pre-assembled trimers and share a similar structural arrangement with an N-terminal extracellular domain composed of four cysteine-rich domains and an alpha-helical transmembrane domain but differ in their cytoplasmic domain significantly, with only TNFRSF1A containing a death domain (DD). Assembly of complex I starts with the binding of RIPK1 and TNFR1-associated death domain protein (TRADD) to the cytosolic portion of the receptor, allowing the subsequent recruitment of TNFR-associated factor 2 (TRAF2) and of the ubiquitin ligases BIRC1 and BIRC2. BIRC1/2 conjugate with K63-, K11- and K48-linked polyubiquitin RIPK1, recruiting the LUBAC ubiquitin ligase complex (CPX-1877), which adds M1-linked linear polyubiquitin chains to RIPK1. K63-polyubiquitylated RIPK1 recruits TGFB-activated kinases RIPK1 and MAP3K7-binding protein 2 (TAB2) and TAB3 and TGFB-activated kinase 1 (TAK1), which activate the IkappaB kinase complex (CPX-3269) complex. The IKK complex then activates NF-kappa-B signalling.

Gene Ontology: extrinsic apoptotic signaling pathway via death domain receptors (GO:0008625); tumor necrosis factor-mediated signaling pathway (GO:0033209); inflammatory response (GO:0006954); plasma membrane (GO:0005886); intrinsic apoptotic signaling pathway in response to DNA damage (GO:0008630); tumor necrosis factor receptor superfamily complex (GO:0002947)